Equation: trans-aconitate + H(+) = itaconate + CO2
Left side:
- trans-aconitate [trans-aconitate(3−)]: CHEBI:15708; formula C6H3O6, charge -3; SMILES O=C([O-])/C=C(\CC(=O)[O-])C(=O)[O-]
- H(+) [hydron]: CHEBI:15378; formula H, charge 1; SMILES [H+]
Right side:
- itaconate [itaconate(2−)]: CHEBI:17240; formula C5H4O4, charge -2; SMILES C=C(CC(=O)[O-])C(=O)[O-]
- CO2 [carbon dioxide]: CHEBI:16526; formula CO2, charge 0; SMILES O=C=O
Reaction SMILES (left to right): O=C([O-])/C=C(\CC(=O)[O-])C(=O)[O-].[H+]>>C=C(CC(=O)[O-])C(=O)[O-].O=C=O
Status: approved, chemically balanced.

Enzymes curated in Swiss-Prot (1 proteins, 1 organisms):
- Mycosarcoma maydis (Corn smut fungus) (Ustilago maydis): TAD1 (A0A0U2UYC4; physiological direction left-to-right; experimental; PMID:26639528)

Literature: PMID:26639528

Enzyme classification: EC 4.1.1.113, trans-aconitate decarboxylase
Cross-references: MetaCyc RXN-19902; KEGG R11749
Rhea entry RHEA:57728.
